asoxime chloride
Electrophorus electricus, Comparative Toxicogenomics Database, MeSH C022870

Interactions in context:
- asoxime chloride inhibits the reaction [methamidophos results in decreased activity of ACHE protein] (PMID 3240095)
